Pathway figure: Production of wax esters in transgenic plants: towards a sustainable source of bio-lubricants
Paper: The production of wax esters in transgenic plants: towards a sustainable source of bio-lubricants. Frédéric Domergue, et al. J Exp Bot. 2022 May 13;73(9):2817-2834. PMC9113324, F2

Caption: Wax ester biosynthesis. The wax ester biosynthetic pathway involves two steps. First, NAD(P)H-dependent reduction of an acyl-CoA/ACP to the corresponding alcohol is catalysed by a fatty acyl-CoA reductase (FAR). Next, a wax synthase (WS) esterifies an acyl-CoA/ACP with a fatty alcohol to produce a wax ester. Free coenzyme A (CoA) or acyl carrier protein (ACP) is released in both reactions.
